Regulon: CmbR regulon
Species: Streptococcus thermophilus CNRZ1066
Database: RegPrecise 3
Biological process: Cysteine metabolism
Effector: O-acetyl-L-serine
Regulator family: LysR
Regulator locus tag: str0520
Regulog: CmbR - Streptococcaceae
Regulator type: Transcription factor
Regulation mode: repressor (activator)
Size: 20 genes in 10 operons
Method: comparative genomics reconstruction; positions are relative to the first gene's start codon

Regulated operons:
- dfpB-dfpA-panT. Site: GTTATAACTTTATTTTATATG at -83 (score 4.3). Genes: dfpB (str0790): Phosphopantothenoylcysteine synthetase (EC 6.3.2.5); dfpA (str0789): Phosphopantothenoylcysteine decarboxylase (EC 4.1.1.36); panT (str0788): Core component PanP of predicted pantothenate ECF transporter.
- gshT. Site: TTGATAGATATTGTTTATCAG at -101 (score 5.2). Genes: gshT (str0908): Predicted glutathione ABC transporter, substrate-binding protein.
- homR. Site: TTTATAAAAATTTCATATCAG at -108 (score 5.3). Genes: homR (str0452): Homocysteine biosynthesis transcriptional regulato HomR, LysR family.
- mmuP-mmuM. Site: GTGATAGTTTTTCTCTATCTC at -22 (score 4.8). Genes: mmuP (str0583): Predicted S-methylmethionine permease; mmuM (str0584): Homocysteine S-methyltransferase (EC 2.1.1.10).
- str1582-str1581-str1580-str1579. Sites: GTTATATCTTTTCTTTATCAC at -237 (score 4.8); TTGATAAAAAATACATATTAT at -215 (score 5.2). Genes: str1582: Predicted polar amino acid ABC transporter, permease protein 1; str1581: Predicted polar amino acid ABC transporter, permease protein 2; str1580: Predicted polar amino acid ABC transporter, ATP-binding protein; str1579: Predicted polar amino acid ABC transporter, substrate-binding protein.
- COG1739-cysK. Site: ATGATAAAATTTTTTTATGGA at -16 (score 5.2). Genes: COG1739 (str0367): Conserved hypothetical protein; cysK (str0366): Cysteine synthase (EC 2.5.1.47).
- tcyB-tcyC. Site: GTGATATGATTTACTTATCAC at -217 (score 5.8). Genes: tcyB (str1653): Cystine ABC transporter, permease protein; tcyC (str1652): Cystine ABC transporter, ATP-binding protein.
- metB-metC. Site: GTTATAGTAATAAACTATATC at -132 (score 4.5). Genes: metB (str0352): Cystathionine gamma-synthase (EC 2.5.1.48); metC (str0353): L-cysteine desulfhydrase.
- metE-metF. Site: GCTATACAAATATCTAATTAA at -119 (score 4.2). Genes: metE (str0785): 5-methyltetrahydropteroyltriglutamate--homocysteine methyltransferase (EC 2.1.1.14); metF (str0786): 5,10-methylenetetrahydrofolate reductase (EC 1.5.1.20).
- gshT. Site: GTGATAGTATTTTCTTATCAC at -98 (score 5.7). Genes: gshT (str0296): Predicted glutathione ABC transporter, substrate-binding protein.
